Complex: Hemoglobin Bart's complex
Organism: Homo sapiens
Complex Portal accession: CPX-2934
Also called: Haemoglobin Bart's complex; HBG2 complex
Assembly: Homotetramer

Fetal hemoglobin Bart's complex consisting of only four beta-type, gamma chains. It is non-functional, exhibiting neither Bohr effect nor heme-heme cooperativity and is a poor transporter of oxygen. Its formation is usually lethal in utero.

Properties: MW = 64 kD

Gene Ontology: hemoglobin complex (GO:0005833)

Components:
1. HBG1 (Hemoglobin subunit gamma-1, UniProt P69891), 4 copies

Disease: In the case of deletions affecting one or more of the alpha chains the excess gamma chains form homotetramers that exhibit neither Bohr effect nor heme-heme cooperativity (hemoglobin Bart's). Causes Hereditary persistence of fetal hemoglobin - beta-thalassemia (HPFH) [Orphanet:46532]: Characterized by high hemoglobin (Hb) F levels and an increased number of fetal-Hb-containing-cells.
PDB structures: 1i3d, 1i3e
Evidence: physical interaction evidence used in manual assertion (ECO:0000353)
References: PMID 11514664